# Isocorypalmine
KEGG compound C04118
Also called: 5,8,13,13a-Tetrahydrocolumbamine; (S)-Tetrahydrocolumbamine; (13aS)-5,8,13,13a-Tetrahydro-3,9,10-trimethoxy-6H-dibenzo[a,g]quinolizin-2-ol

[Properties]
* Formula: C20H23NO4
* Exact mass: 341.1627
* Mol weight: 341.40

[Reactions]
* Isocorypalmine + 2 Oxygen <=> Columbamine + 2 Hydrogen peroxide (R03722, EC 1.3.3.8)
* S-Adenosyl-L-methionine + (S)-Scoulerine <=> S-Adenosyl-L-homocysteine + Isocorypalmine (R03835, EC 2.1.1.117)
* S-Adenosyl-L-methionine + Isocorypalmine <=> S-Adenosyl-L-homocysteine + Tetrahydropalmatine (R04077, EC 2.1.1.89)
* Isocorypalmine + [Reduced NADPH---hemoprotein reductase] + Oxygen <=> (S)-Canadine + [Oxidized NADPH---hemoprotein reductase] + 2 H2O (R04400, EC 1.14.19.68)

[Pathways]
* Isoquinoline alkaloid biosynthesis (map00950)
* Biosynthesis of alkaloids derived from shikimate pathway (map01063)
* Metabolic pathways (map01100)
* Biosynthesis of secondary metabolites (map01110)

[Modules]
* Noscapine biosynthesis, (S)-reticuline => noscapine (M00946)

[Classification]
* Phytochemical compounds > Alkaloids > Alkaloids derived from tyrosine > Isoquinoline alkaloids

[Cross-references]
* CAS: 483-34-1
* PubChem: 6807
* KNApSAcK: C00025632
* PDB-CCD: H68[PDBj]
* NIKKAJI: J34.147I
